beta-amyrin 11-oxidase
EC 1.14.14.152
Class: Oxidoreductases > Acting on paired donors, with incorporation or reduction of molecular oxygen > With reduced flavin or flavoprotein as one donor, and incorporation of one atom of oxygen into the other donor
Systematic name: beta-amyrin,[reduced NADPH---hemoprotein reductase]:oxygen oxidoreductase (hydroxylating)
Also called: CYP88D6

[Reaction]
beta-amyrin + 2 [reduced NADPH---hemoprotein reductase] + 2 O2 = 11-oxo-beta-amyrin + 2 [oxidized NADPH---hemoprotein reductase] + 3 H2O (overall reaction)
(1a) beta-amyrin + [reduced NADPH---hemoprotein reductase] + O2 = 11alpha-hydroxy-beta-amyrin + [oxidized NADPH---hemoprotein reductase] + H2O
(1b) 11alpha-hydroxy-beta-amyrin + [reduced NADPH---hemoprotein reductase] + O2 = 11-oxo-beta-amyrin + [oxidized NADPH---hemoprotein reductase] + 2 H2O

[Reactions in KEGG]
beta-Amyrin + 2 [Reduced NADPH---hemoprotein reductase] + 2 Oxygen <=> 11-Oxo-beta-amyrin + 3 H2O + 2 [Oxidized NADPH---hemoprotein reductase] (R09817)
beta-Amyrin + [Reduced NADPH---hemoprotein reductase] + Oxygen <=> 11alpha-Hydroxy-beta-amyrin + H2O + [Oxidized NADPH---hemoprotein reductase] (R09815)
11alpha-Hydroxy-beta-amyrin + [Reduced NADPH---hemoprotein reductase] + Oxygen <=> 11-Oxo-beta-amyrin + 2 H2O + [Oxidized NADPH---hemoprotein reductase] (R09816)

[Substrates]
beta-amyrin; [reduced NADPH---hemoprotein reductase]; O2; 11alpha-hydroxy-beta-amyrin

[Products]
11-oxo-beta-amyrin; [oxidized NADPH---hemoprotein reductase]; H2O; 11alpha-hydroxy-beta-amyrin

[Comment]
A cytochrome P-450 (heme-thiolate) protein from the plant Glycyrrhiza uralensis (Chinese licorice) that participates in the glycyrrhizin biosynthesis pathway. The enzyme is also able to oxidize 30-hydroxy-beta-amyrin to 11alpha,30-dihydroxy-beta-amyrin but this is not thought to be part of glycyrrhizin biosynthesis.

[Orthologs]
beta-amyrin 11-oxidase (CYP88D6, K17875)

[History]
EC 1.14.14.152 created 2011 as EC 1.14.13.134, transferred 2018 to EC 1.14.14.152

[References]
Seki H et al. Licorice beta-amyrin 11-oxidase, a cytochrome P450 with a key role in the biosynthesis of the triterpene sweetener glycyrrhizin. Proc Natl Acad Sci U S A 105:14204-9 (2008) PMID:18779566
